Immune signaling network in MS
MAPK pathway and B cells overactivation in multiple sclerosis revealed by phosphoproteomics and genomic analysis. Ekaterina Kotelnikova, et al. Proc Natl Acad Sci U S A. 2019 May 7;116(19):9671-9676. PMC6510997, Fig. 1

The immune signaling network in MS. Shown are the stimuli used for the in vitro assays (purple hexagons on the left), targeting receptors on the cell membrane (orange circles), although some stimuli directly target kinases or pathways (e.g., H2O2 directly induces oxidative stress). Membrane receptors are linked to intracellular kinases (light grey circles) as part of their intracellular signaling networks. The specific phosphoproteins tested in these assays are shown as red circles associated to the master kinase. Finally, kinases influence cellular and molecular processes. Stimulation (e.g., phosphorylation) is indicated by green arrows, whereas inhibitory interactions (e.g., dephosphorylation) is indicated by a red T link.

Possible Homo sapiens genes, matched automatically to the figure's text: NTRK2, TIRAP, DAXX, IFNG, SRC, RELA, INS, INSR, JUN, HSPB1, FOS
